Text mining of the figure suggests these Homo sapiens genes: FAR2, FAR1, GNPAT, AGPS, GPD1, PEDS1, PEMT

Caption: Aerobic plasmalogen biosynthesis pathway in mammals. Synthesis of the major ethanolamine form of the plasmalogen (PlsEtn) begins in the peroxisomes and ends in the ER, followed by transport to post-Golgi compartments. The substrate and product (black boldface), abbreviated enzyme names (blue boldface; see text for full names and Enzyme Comission numbers), the organelle where each step takes place, and feedback regulation of FAR1 by plasmalogens (red blunt ended arrow) are shown.
Paper: Plasmalogens and Photooxidative Stress Signaling in Myxobacteria, and How it Unmasked CarF/TMEM189 as the Δ1′-Desaturase PEDS1 for Human Plasmalogen Biosynthesis. S. Padmanabhan, et al. Front Cell Dev Biol. 2022;10:884689. PMC9131029, F2
Pathway figure: Plasmalogens and Photooxidative Stress Signaling in Myxobacteria, and How it Unmasked CarF/TMEM189 as the Δ1′-Desaturase PEDS1 for Human Plasmalogen Biosynthesis
